Reaction: NAD+ + H2O + 2-Methyl-3-oxopropanoate <-> NADH + H+ + CO2 + Propanoate (SABIO-RK)

Bacillus subtilis: methylmalonate-semialdehyde dehydrogenase (acylating) (EC 1.2.1.27), iolA (P42412). Source: Mechanistic characterization of the MSDH (methylmalonate semialdehyde dehydrogenase) from Bacillus subtilis (PMID 16332250).
  - H2O + 2-Methyl-3-oxopropanoate + NAD+ => H+ + CO2 + NADH + Propanoate
  - H2O + 2-Methyl-3-oxopropanoate + NAD+ => CO2 + Propanoate + NADH + H+